Organism: Bifidobacterium adolescentis (strain ATCC 15703 / DSM 20083 / NCTC 11814 / E194a)

Sub-pathway: L-isoleucine from 2-oxobutanoate
Step 3 of 4: Dihydroxy-acid dehydratase, gene ilvD (BAD_0539), UniProt A1A0T7, EC 4.2.1.9
  (2R)-2,3-dihydroxy-3-methylbutanoate => 3-methyl-2-oxobutanoate + H2O [RHEA:24809]
  (2R,3R)-2,3-dihydroxy-3-methylpentanoate => (S)-3-methyl-2-oxopentanoate + H2O [RHEA:27694]
  Cofactors: [2Fe-2S] cluster, Mg(2+)
  Function: Functions in the biosynthesis of branched-chain amino acids. Catalyzes the dehydration of (2R,3R)-2,3-dihydroxy-3-methylpentanoate (2,3-dihydroxy-3-methylvalerate) into 2-oxo-3-methylpentanoate (2-oxo-3-methylvalerate) and of (2R)-2,3-dihydroxy-3-methylbutanoate (2,3-dihydroxyisovalerate) into 2-oxo-3-methylbutanoate (2-oxoisovalerate), the penultimate precursor to L-isoleucine and L-valine, respectively.
  Evidence for the pathway: by sequence model

Pathway: L-isoleucine biosynthesis (amino-acid biosynthesis) in Bifidobacterium adolescentis (strain ATCC 15703 / DSM 20083 / NCTC 11814 / E194a).
